MNXR110867: (R)-tetrahydroberberine:NADP+ oxidoreductase

Reaction: berberine (MNXM1416) + H(+) (MNXM1) + 2 NADPH (MNXM738702) = (R)-canadine (MNXM4202) + 2 NADP(+) (MNXM5)
Mass and charge balanced.
Compounds:
- berberine (MNXM1416; chebi:16118), C20H18NO4, charge 1, SMILES COC1=C(OC)C2=C[N+]3=C(C=C2C=C1)C1=C(C=C2OCOC2=C1)CC3
- H(+) (MNXM1; mnx:PROTON), H, charge 1, SMILES [H+]
- NADPH (MNXM738702; chebi:57783), C21H26N7O17P3, charge -4, SMILES NC(=O)C1=CN([C@@H]2O[C@H](COP(=O)([O-])OP(=O)([O-])OC[C@H]3O[C@@H](N4C=NC5=C4N=CN=C5N)[C@H](OP(=O)([O-])[O-])[C@@H]3O)[C@@H](O)[C@H]2O)C=CC1
- (R)-canadine (MNXM4202; chebi:18146), C20H21NO4, charge 0, SMILES COC1=CC=C2C[C@@H]3C4=CC5=C(C=C4CCN3CC2=C1OC)OCO5
- NADP(+) (MNXM5; chebi:58349), C21H25N7O17P3, charge -3, SMILES NC(=O)C1=CC=C[N+]([C@@H]2O[C@H](COP(=O)([O-])OP(=O)([O-])OC[C@H]3O[C@@H](N4C=NC5=C4N=CN=C5N)[C@H](OP(=O)([O-])[O-])[C@@H]3O)[C@@H](O)[C@H]2O)=C1
EC numbers: 1.5.1.31 (berberine reductase)

The same reaction in each source database:
- KEGG R07169 ((R)-tetrahydroberberine:NADP+ oxidoreductase): (R)-Canadine + 2 NADP+ <=> Berberine + 2 NADPH + 2 H+
- MetaCyc 1.5.1.31-RXN: (R)-canadine + 2 NADP+ <= berberine + 2 NADPH + H+
- Rhea 21268: (R)-canadine + 2 NADP(+) = berberine + 2 NADPH + H(+)
- ModelSEED rxn04955 ((R)-tetrahydroberberine:NADP+ oxidoreductase; (R)-canadine synthase; R07169; berberine reductase): 2 NADP + (R)-Canadine = 2 NADPH + H+ + Berberine
